Pathway figure: Schematic illustration of seven enzymes involved in polyphosphate synthesis and utilization in prokaryotes
Paper: Distribution Patterns of Polyphosphate Metabolism Pathway and Its Relationships With Bacterial Durability and Virulence. Liang Wang, et al. Front Microbiol. 2018;9:782. PMC5932413, F1
Automatic matches of the figure's words to Homo sapiens gene names (unchecked): REG3A, NADK, WDTC1, MFAP1, NT5C2

Caption: Schematic illustration of seven enzymes involved in polyphosphate synthesis and utilization in prokaryotes. PPK1 represents the synthesis enzyme for polyP metabolism while other six enzymes, PPK2, PAP, SurE, GPPA, NadK, and PPGK, have preferences for polyP degradation although the reactions are reversible. Synthesis pathway is linked to red oval while degradation pathways have linkages with blue oval.
